3alpha(S)-strictosidine beta-glucosidase
Rhea reaction RHEA:12917

Enzyme classification: EC 3.2.1.105, 3alpha(S)-strictosidine beta-glucosidase
Equation: 3alpha(S)-strictosidine + H2O = strictosidine aglycone + D-glucose
Left side:
- 3alpha(S)-strictosidine [3α(S)-strictosidinium(1+)]: CHEBI:58193; formula C27H35N2O9, charge 1; SMILES C=C[C@H]1[C@H](O[C@@H]2O[C@H](CO)[C@@H](O)[C@H](O)[C@H]2O)OC=C(C(=O)OC)[C@H]1C[C@@H]1[NH2+]CCc2c1[nH]c1ccccc21
- H2O [water]: CHEBI:15377; formula H2O, charge 0; SMILES O
Right side:
- strictosidine aglycone [strictosidine aglycone(1+)]: CHEBI:58012; formula C21H25N2O4, charge 1; SMILES C=C[C@H]1[C@H](O)OC=C(C(=O)OC)[C@H]1C[C@@H]1[NH2+]CCc2c1[nH]c1ccccc21
- D-glucose [D-glucopyranose]: CHEBI:4167; formula C6H12O6, charge 0; SMILES OC[C@H]1OC(O)[C@H](O)[C@@H](O)[C@@H]1O
Reaction SMILES (left to right): [H][C@@]1(C[C@@H]2C(C(=O)OC)=CO[C@@H](O[C@@H]3O[C@H](CO)[C@@H](O)[C@H](O)[C@H]3O)[C@@H]2C=C)[NH2+]CCC2=C1NC1=C2C=CC=C1.[H]O[H]>>[H][C@@]1(C[C@@H]2C(C(=O)OC)=CO[C@@H](O)[C@@H]2C=C)[NH2+]CCC2=C1NC1=C2C=CC=C1.OC[C@H]1OC(O)[C@H](O)[C@@H](O)[C@@H]1O
Status: approved, chemically balanced.
Gene Ontology function: GO:0050422 strictosidine beta-glucosidase activity
Cross-references: MetaCyc STRICTOSIDINE-BETA-GLUCOSIDASE-RXN; KEGG R03820

Enzymes curated in Swiss-Prot (2 proteins, 2 organisms):
- Carapichea ipecacuanha (Ipecac) (Callicocca ipecacuanha): GLU1, Ipecoside beta-D-glucosidase IpeGLU1 (B6ZKM3; physiological direction left-to-right; experimental; PMID:18927081)
- Rauvolfia serpentina (Serpentine wood) (Ophioxylon serpentinum): SGR1, Strictosidine-O-beta-D-glucosidase (Q8GU20; physiological direction left-to-right; experimental; PMID:17890378)

Literature: PMID:17890378, PMID:15680242, PMID:18927081, PMID:6768587
